*Glycolysis/Gluconeogenesis in Leishmania major strain Friedlin
Subsystem of OptFlux repository model iAC560, a genome-scale metabolic model of Leishmania major strain Friedlin. It holds 24 reactions and 38 genes.

1. aldose 1-epimerase, cytosolic (A1E), EC 5.1.3.3
   alpha D glucose ⇌ beta D glucose  (cytosol)
   Genes: LmjF23.0430 or LmjF35.0970

2. aldose 1-epimerase, glycosomal (A1Eg), EC 5.1.3.3
   alpha D glucose ⇌ beta D glucose  (glycosome)
   Genes: LmjF35.0980 or LmjF34.3380

3. Glucokinase (GLUKg), EC 2.7.1.2
   ATP + beta D glucose → ADP + beta D glucose 6 phosphate + H  (glycosome)
   Genes: LmjF36.2320 or LmjF21.0240 or LmjF21.0250

4. glucose-6-phosphate isomerase, glycosomal (PGI2), EC 5.3.1.9
   beta D glucose 6 phosphate ⇌ D Fructose 6 phosphate  (glycosome)
   Genes: LmjF12.0530

5. phosphofructokinase, glycosomal (PFKg), EC 2.7.1.11
   ATP + D Fructose 6 phosphate → ADP + D Fructose 1 6 bisphosphate + H  (glycosome)
   Genes: LmjF29.2510

6. fructose-bisphosphate aldolase, glycosomal (FBAg), EC 4.1.2.13
   D Fructose 1 6 bisphosphate ⇌ Dihydroxyacetone phosphate + Glyceraldehyde 3 phosphate  (glycosome)
   Genes: LmjF36.1260

7. triose-phosphate isomerase, glycosomal (TPIg), EC 5.3.1.1
   Dihydroxyacetone phosphate ⇌ Glyceraldehyde 3 phosphate  (glycosome)
   Genes: LmjF24.0850

8. glyceraldehyde-3-phosphate dehydrogenase (NAD), glycosomal (GAPDg), EC 1.2.1.12
   Glyceraldehyde 3 phosphate + NAD+ + Phosphate ⇌ 3 Phospho D glyceroyl phosphate + H + Nicotinamide adenine dinucleotide reduced  (glycosome)
   Genes: LmjF30.2980 or LmjF30.2970 or LmjF36.2350

9. phosphoglycerate kinase, glycosomal (PGKg), EC 2.7.2.3
   3 Phospho D glyceroyl phosphate + ADP ⇌ 3 Phospho D glycerate + ATP  (glycosome)
   Genes: LmjF20.0110 and LmjF20.0100 and LmjF30.3380

10. fructose-bisphosphatase, glycosomal (FBPg), EC 3.1.3.11
   D Fructose 1 6 bisphosphate + H2O → D Fructose 6 phosphate + Phosphate  (glycosome)
   Genes: LmjF04.1160

11. glucose-6-phosphate isomerase, glycosomal (PGI1), EC 5.3.1.9
   alpha D Glucose 6 phosphate ⇌ D Fructose 6 phosphate  (glycosome)
   Genes: LmjF12.0530

12. glucose-6-phosphate isomerase, glycosomal (PGI3), EC 5.3.1.9
   alpha D Glucose 6 phosphate ⇌ beta D glucose 6 phosphate  (glycosome)
   Genes: LmjF12.0530

13. glyceraldehyde-3-phosphate dehydrogenase (NAD) (GAPD), EC 1.2.1.12
   Glyceraldehyde 3 phosphate + NAD+ + Phosphate ⇌ 3 Phospho D glyceroyl phosphate + H + Nicotinamide adenine dinucleotide reduced  (cytosol)
   Genes: LmjF35.4750

14. phosphoglycerate kinase (PGK), EC 2.7.2.3
   3 Phospho D glyceroyl phosphate + ADP ⇌ 3 Phospho D glycerate + ATP  (cytosol)
   Genes: LmjF20.0110 and LmjF20.0100 and LmjF30.3380

15. phosphoglycerate mutase (PGM), EC 5.4.2.1
   3 Phospho D glycerate ⇌ D Glycerate 2 phosphate  (cytosol)
   Genes: LmjF33.2110 or LmjF36.4070 or LmjF08.0060 or LmjF36.6650 or LmjF28.2220

16. enolase (ENO), EC 4.2.1.11
   D Glycerate 2 phosphate ⇌ H2O + Phosphoenolpyruvate  (cytosol)
   Genes: LmjF14.1160 or LmjF32.3760

17. pyruvate kinase (PYK), EC 2.7.1.40
   ADP + H + Phosphoenolpyruvate → ATP + Pyruvate  (cytosol)
   Genes: LmjF35.0030 or LmjF35.0020

18. hexokinase (D-mannose:ATP), glycosomal (HEX4g), EC 2.7.1.1
   ATP + D Mannose → ADP + H + D Mannose 6 phosphate  (glycosome)
   Genes: LmjF21.0250 or LmjF21.0240

19. hexokinase (D-fructose:ATP), glycosomal (HEX7g), EC 2.7.1.1
   ATP + D Fructose → ADP + D Fructose 6 phosphate + H  (glycosome)
   Genes: LmjF21.0250 or LmjF21.0240

20. hexokinase (D-glucose:ATP), glycosomal (HEXg), EC 2.7.1.1
   alpha D glucose + ATP → ADP + alpha D Glucose 6 phosphate + H  (glycosome)
   Genes: LmjF21.0250 or LmjF36.2320 or LmjF21.0240

21. phosphoglucomutase (PGMT), EC 5.4.2.2
   D Glucose 1 phosphate ⇌ D Glucose 6 phosphate  (cytosol)
   Genes: LmjF21.0640

22. pyruvate dehydrogenase, mitochondrial (PDHe1), EC 1.2.4.1
   Lipoamide + Pyruvate → S Acetyldihydrolipoamide + CO2  (mitochondria)
   Genes: LmjF18.1380 and LmjF25.1710 and LmjF35.0050

23. pyruvate dehydrogenase (dihydrolipoamide acetyltransferase) (PDHe2), EC 2.3.1.12
   S Acetyldihydrolipoamide + CoA + H → Acetyl CoA + Dihydrolipoamide  (mitochondria)
   Genes: LmjF21.0550 and LmjF36.2660

24. pyruvate dehydrogenase (dihydrolipoamide dehydrogenase) (PDHe3), EC 1.8.1.4
   Dihydrolipoamide + NAD+ → H + Lipoamide + Nicotinamide adenine dinucleotide reduced  (mitochondria)
   Genes: LmjF29.1830 and LmjF31.2640 and LmjF31.2650 and LmjF32.3310